B4galt5 (Beta-1,4-galactosyltransferase 5, Q9JMK0), Mus musculus

Lipid metabolism enzyme curated in SwissLipids (SLP:000000786). Curated reactions: 1.

1. UDP-alpha-D-galactose + Glucosyl ceramide (d18:1(4E)) => UDP + H+ + Lactosyl ceramide (d18:1(4E)) (RHEA:31496)